Non-coding RNAs and regulation of the PI3K signaling pathway in lung cancer: Recent insights and potential clinical applications
Non-coding RNAs and regulation of the PI3K signaling pathway in lung cancer: Recent insights and potential clinical applications. Mehrdad Hashemi, et al. Noncoding RNA Res. 2025 Apr;11(NA). PMC11665378, F1

A schema of the PI3K/AKT/mTOR signaling pathway

Possible Homo sapiens genes, matched automatically to the figure's text: PDK1, PTEN, PIK3CG, PIK3CD, PIK3CB, MTOR, RICTOR, MLST8
